# RpiR family transcriptional regulator, glv operon transcriptional regulator
KEGG ortholog K03481
Symbol: glvR

Functional classification:
KEGG Orthology (KO) > Brite Hierarchies > Protein families: genetic information processing > Transcription factors
Transcription factors > Prokaryotic type > Helix-turn-helix > Other families

Genes in model organisms:
Bacillus subtilis subsp. subtilis 168: malR

Cross-references:
COG: COG1737

References:
Yamamoto H et al. Regulation of the glv operon in Bacillus subtilis: YfiA (GlvR) is a positive regulator of the operon that is repressed through CcpA and cre. J Bacteriol 183:5110-21 (2001) PMID:11489864
